CDP-4-dehydro-6-deoxy-D-glucose (cpd00897) in ModelSEED biochemistry

formula C15H21N3O15P2, charge -2, mass 545.0; SMILES C[C@H]1O[C@H](OP(=O)([O-])OP(=O)([O-])OC[C@H]2O[C@@H](n3ccc(=N)[nH]c3=O)[C@H](O)[C@@H]2O)[C@H](O)[C@@H](O)C1=O; InChIKey PUBYMNIINUUJLL-JPHISPRKSA-L

Synonyms: CDP-4-dehydro-6-deoxy-alpha-D-glucose; CDP-4-keto-6-deoxy-D-xylo-4-hexulose; CDP-6-deoxy-D-glycero-L-threo-4-hexulose; cytidine 5'-[3-(6-deoxy-alpha-D-xylo-hexopyranosyl-4-ulose) diphosphate]

KEGG C01219; MetaCyc CPD-658; ChEBI 138808; BiGG cdp4dh6doglc

Formed in:
- CDP-glucose => H2O + CDP-4-dehydro-6-deoxy-D-glucose (rxn01750, EC 4.2.1.45)
- H2O + NAD + CDP-4-dehydro-3,6-dideoxy-D-glucose <=> NADH + H+ + CDP-4-dehydro-6-deoxy-D-glucose (rxn02432, EC 1.17.1.1)
- H2O + NADP + CDP-4-dehydro-3,6-dideoxy-D-glucose <=> NADPH + H+ + CDP-4-dehydro-6-deoxy-D-glucose (rxn02433, EC 1.17.1.1)
- H2O + CDP-4-dehydro-3,6-dideoxy-D-glucose + NAD-P-OR-NOP <=> H+ + CDP-4-dehydro-6-deoxy-D-glucose + NADH-P-OR-NOP (rxn17146, EC 1.17.1.1)
Consumed in:
- CDP-4-dehydro-6-deoxy-D-glucose <=> CDP-4-dehydro-6-deoxy-alpha-D-gulose (rxn60371)